PMID:28621666 Copb2 Mmus
Organism: Mus musculus, Homo sapiens, Rattus norvegicus
Type: Gene Ontology causal activity model
Gene products: ARF1, Arcn1, Arfgap2, Copa, Copb1, Copb2, Cope, Copg1, Copz1

Activities:
1. activity of Copb2 [direct assay: PMID 28621666]
   part of: COPI coating of Golgi vesicle [PMID 28621666]

2. activity of Copb2 [direct assay: PMID 28621666]
   part of: vesicle budding from membrane [PMID 28621666]

3. activity of Copb1 [direct assay: PMID 28621666]
   part of: vesicle budding from membrane [PMID 28621666]

4. activity of Copb1 [direct assay: PMID 28621666]
   part of: COPI coating of Golgi vesicle [PMID 28621666]

5. activity of Copa [direct assay: PMID 28621666]
   part of: vesicle budding from membrane [PMID 28621666]

6. activity of Copa [direct assay: PMID 28621666]
   part of: COPI coating of Golgi vesicle [PMID 28621666]

7. activity of Cope [direct assay: PMID 28621666]
   part of: vesicle budding from membrane [PMID 28621666]

8. activity of Cope [direct assay: PMID 28621666]
   part of: COPI coating of Golgi vesicle [PMID 28621666]

9. activity of Copg1 [direct assay: PMID 28621666]
   part of: vesicle budding from membrane [PMID 28621666]

10. activity of Copg1 [direct assay: PMID 28621666]
   part of: COPI coating of Golgi vesicle [PMID 28621666]

11. activity of Copz1 [direct assay: PMID 28621666]
   part of: vesicle budding from membrane [PMID 28621666]

12. activity of Copz1 [direct assay: PMID 28621666]
   part of: COPI coating of Golgi vesicle [PMID 28621666]

13. activity of Arcn1 [direct assay: PMID 28621666]
   part of: vesicle budding from membrane [PMID 28621666]

14. activity of Arcn1 [direct assay: PMID 28621666]
   part of: COPI coating of Golgi vesicle [PMID 28621666]

15. structural molecule activity, enabled by Copb2 [direct assay: PMID 28621666]

16. protein complex scaffold activity, enabled by Copb1 [direct assay: PMID 28621666]

17. structural molecule activity, enabled by Copa [direct assay: PMID 28621666]

18. structural molecule activity, enabled by Cope [direct assay: PMID 28621666]

19. structural molecule activity, enabled by Copg1 [direct assay: PMID 28621666]

20. structural molecule activity, enabled by Copz1 [direct assay: PMID 28621666]

21. structural molecule activity, enabled by Arcn1 [direct assay: PMID 28621666]

22. small GTPase binding, enabled by Arcn1 [physical interaction: PMID 28621666]
Other statements:
- ARF1 (part of COPI vesicle coat) [direct assay: PMID 28621666]
- Arcn1 (part of COPI vesicle coat) [direct assay: PMID 28621666]
- Arfgap2 (part of COPI vesicle coat) [direct assay: PMID 28621666]
- Copa (part of COPI vesicle coat) [direct assay: PMID 28621666]
- Copb1 (part of COPI vesicle coat) [direct assay: PMID 28621666]
- Copb2 (part of COPI vesicle coat) [direct assay: PMID 28621666]
- Cope (part of COPI vesicle coat) [direct assay: PMID 28621666]
- Copg1 (part of COPI vesicle coat) [direct assay: PMID 28621666]
- Copz1 (part of COPI vesicle coat) [direct assay: PMID 28621666]